D-glucarate degradation in Xanthobacter versatilis

Class: Carbohydrate acid metabolism

Sub-pathway: 2,5-dioxopentanoate from D-glucarate
Step 2 of 2: Probable 5-dehydro-4-deoxyglucarate dehydratase, gene Xaut_3371, UniProt A7IKQ7, EC 4.2.1.41
  5-dehydro-4-deoxy-D-glucarate + H(+) = 2,5-dioxopentanoate + CO2 + H2O [RHEA:24608]
  Evidence for the pathway: by sequence model
